# ynjI

Organism: Escherichia coli K-12 MG1655
Source: RegulonDB 14.5
Location: 1843831-1844871, reverse strand
Promoter sequences: the transcription start is the capital letter

Genes in order:
1. ynjI (b1762): DUF1266 domain-containing protein YnjI

Transcription units:
- ynjI, from promoter ynjIp, start -29 from ynjI, sequence aatatccagcggatcaagaaaattcgttggatattttttttgcatggataaaattatcgcCtctaaagtatgtaataacag; activated by RcsB-BglJ. Weak evidence.
